TTLL10 (tubulin tyrosine ligase-like family, member 10)
Signalling relations curated in SPIKE. Organism: Homo sapiens.

Interacts with: NAP1L1 (IP) [PMID 18331838]